Caption: (A) The chemotaxis pathway in R. sphaeroides as currently understood, including the forward chemotaxis pathway previously proposed . MCP: transmembrane methyl accepting chemotaxis protein, Tlp: cytoplasmic methyl accepting chemotaxis protein, A: CheA histidine protein kinase, W: CheW a linker protein between receptors and CheA, Y: the response regulator CheY, B: the response regulator CheB, R: the methyltransferase CheR. P indicates a phosphoryl group. The number in subscript denotes one of the multiple homologues in R. sphaeroides. The flagella motor is shown at the right of the figure. (B) The possible de-methylation feedback structures for the phosphorylated proteins CheB1-P and CheB2-P in R. sphaeroides. Each possible connection is denoted by a (red) thick solid, dashed or dotted line. Possible models involve combinations of these four lines. Interactions from the phosphotransfer network are shown in (black) thin dashed arrows, receptor activation/de-activation is denoted by (black) thin solid lines.
Paper: Feedback Control Architecture and the Bacterial Chemotaxis Network. Abdullah Hamadeh, et al. PLoS Comput Biol. 2011 May;7(5):e1001130. PMC3088647, F2
Pathway figure: Feedback Control Architecture and the Bacterial Chemotaxis Network
